Left side:
- (+)-malbrancheamide B [(+)-malbrancheamide B(1+)]: CHEBI:145677; formula C21H25ClN3O, charge 1; SMILES CC1(C)c2[nH]c3cc(Cl)ccc3c2C[C@@]23C[NH+]4CCC[C@]4(C[C@@H]12)C(=O)N3
- FADH2 [FADH2(2−)]: CHEBI:58307; formula C27H33N9O15P2, charge -2; SMILES Cc1cc2c(cc1C)N(C[C@H](O)[C@H](O)[C@H](O)COP(=O)([O-])OP(=O)([O-])OC[C@H]1O[C@@H](n3cnc4c(N)ncnc43)[C@H](O)[C@@H]1O)c1[nH]c(=O)[nH]c(=O)c1N2
- chloride: CHEBI:17996; formula Cl, charge -1; SMILES [Cl-]
- O2 [dioxygen]: CHEBI:15379; formula O2, charge 0; SMILES O=O
Right side:
- (+)-malbrancheamide [(+)-malbrancheamide(1+)]: CHEBI:145651; formula C21H24Cl2N3O, charge 1; SMILES CC1(C)c2[nH]c3cc(Cl)c(Cl)cc3c2C[C@@]23C[NH+]4CCC[C@]4(C[C@@H]12)C(=O)N3
- FAD [FAD(3−)]: CHEBI:57692; formula C27H30N9O15P2, charge -3; SMILES Cc1cc2nc3c(=O)[n-]c(=O)nc-3n(C[C@H](O)[C@H](O)[C@H](O)COP(=O)([O-])OP(=O)([O-])OC[C@H]3O[C@@H](n4cnc5c(N)ncnc54)[C@H](O)[C@@H]3O)c2cc1C
- 2 x H2O [water]: CHEBI:15377; formula H2O, charge 0; SMILES O
Reaction SMILES (left to right): [H][C@@]12C[C@]34CCC[NH+]3C[C@@]1(CC1=C(NC3=CC(Cl)=CC=C31)C2(C)C)NC4=O.CC1=CC2=C(C=C1C)N(C[C@H](O)[C@H](O)[C@H](O)COP(=O)([O-])OP(=O)([O-])OC[C@H]1O[C@@H](N3C=NC4=C3N=CN=C4N)[C@H](O)[C@@H]1O)C1=C(N2)C(=O)NC(=O)N1.[Cl-].O=O>>[H][C@@]12C[C@]34CCC[NH+]3C[C@@]1(CC1=C(NC3=CC(Cl)=C(Cl)C=C31)C2(C)C)NC4=O.CC1=CC2=C(C=C1C)N(C[C@H](O)[C@H](O)[C@H](O)COP(=O)([O-])OP(=O)([O-])OC[C@H]1O[C@@H](N3C=NC4=C3N=CN=C4N)[C@H](O)[C@@H]1O)C1=NC(=O)[N-]C(=O)C1=N2.[H]O[H].[H]O[H]
Status: approved, chemically balanced.

Enzymes curated in Swiss-Prot (1 proteins, 1 organisms):
- Malbranchea aurantiaca: malA, Flavin-dependent halogenase malA (L0E155; physiological direction left-to-right; experimental; PMID:28777910)

Literature: PMID:28777910, PMID:31548667

These participants make up RHEA:62324: (+)-malbrancheamide B + FADH2 + chloride + O2 = (+)-malbrancheamide + FAD + 2 H2O
Comment: RHEA:62324 part of RHEA:62296
